EXTL1 (exostoses (multiple)-like 1)
Signalling relations curated in SPIKE. Organism: Homo sapiens.

- Interacts with: GRB2 [PMID 17474147]